MMP1: innate immunity interactions
Curated in InnateDB. Organism: Homo sapiens.

Cleavage reaction involving CXCL2 and MMP1 (protein cleavage; MMP1 as enzyme, CXCL2 as enzyme target). protease assay, PMID 18660381
Cleavage reaction involving CXCL5 and MMP1 (protein cleavage; MMP1 as enzyme, CXCL5 as enzyme target). protease assay, PMID 17375198; protease assay, PMID 18660381
Cleavage reaction involving CXCL6 and MMP1 (protein cleavage; MMP1 as enzyme, CXCL6 as enzyme target). protease assay, PMID 18660381
Cleavage reaction involving IL8 and MMP1 (protein cleavage; MMP1 as enzyme, IL8 as enzyme target). protease assay, PMID 17375198; protease assay, PMID 18660381
Cleavage reaction involving MMP1 and Cxcl5 (protein cleavage; MMP1 as enzyme, Cxcl5 as enzyme target). protease assay, PMID 17375198
Cleavage reaction involving PPBP and MMP1 (protein cleavage; MMP1 as enzyme, PPBP as enzyme target). protease assay, PMID 18660381
Complex of 4 interactors (physical association). experimental knowledge based, PMID 24914212
FOS interacts with MMP1 (physical association; FOS dna, MMP1 dna). unspecified method, PMID 9888461; unspecified method, PMID 16707434; chromatin immunoprecipitation assays, epithelial cell, osteosarcoma cell line, PMID 11689447
FOS physically interacts with MMP1 (physical interaction; MMP1 dna). chromatin immunoprecipitation assays, epithelial cell, cervical cancer cell line, PMID 15489293
FOSL1 interacts with MMP1 (physical association; MMP1 dna). unspecified method, PMID 9204924; electrophoretic mobility supershift assay, monocyte, peripheral blood mononuclear cell, PMID 18802113
MMP1 interacts with ATF3 (transcriptional regulation; MMP1 dna). chromatin immunoprecipitation assays, monocyte, peripheral blood mononuclear cell, PMID 18802113
MMP1 interacts with CEBPB (physical association; MMP1 dna). electrophoretic mobility supershift assay, epithelial cell of lung, lung adenocarcinoma cell line, PMID 19723873
NR3C1 physically interacts with MMP1 (physical interaction; MMP1 dna). chromatin immunoprecipitation assays, epithelial cell, cervical cancer cell line, PMID 15489293
TRIP6 physically interacts with MMP1 (physical interaction; MMP1 dna). chromatin immunoprecipitation assays, epithelial cell, cervical cancer cell line, PMID 15489293